RHEA:22772: L-fuconate dehydratase

Enzyme classification: EC 4.2.1.68, L-fuconate dehydratase
Equation: L-fuconate = 2-dehydro-3-deoxy-L-fuconate + H2O
Left side:
- L-fuconate: CHEBI:21291; formula C6H11O6, charge -1; SMILES C[C@H](O)[C@@H](O)[C@@H](O)[C@H](O)C(=O)[O-]
Right side:
- 2-dehydro-3-deoxy-L-fuconate: CHEBI:37448; formula C6H9O5, charge -1; SMILES C[C@H](O)[C@@H](O)CC(=O)C(=O)[O-]
- H2O [water]: CHEBI:15377; formula H2O, charge 0; SMILES O
Reaction SMILES (left to right): C[C@H](O)[C@@H](O)[C@@H](O)[C@H](O)C(=O)[O-]>>C[C@H](O)[C@@H](O)CC(=O)C(=O)[O-].[H]O[H]
Status: approved, chemically balanced.
Gene Ontology function: GO:0050023 L-fuconate dehydratase activity
Cross-references: MetaCyc L-FUCONATE-HYDRATASE-RXN; KEGG R03688

Enzymes curated in Swiss-Prot (5 proteins, 5 organisms):
- Homo sapiens (Human): ENOSF1, Mitochondrial enolase superfamily member 1 (Q7L5Y1; experimental; PMID:24697329)
- Xanthomonas campestris pv. campestris (strain ATCC 33913 / DSM 3586 / NCPPB 528 / LMG 568 / P 25): XCC4069, L-fuconate dehydratase (Q8P3K2; experimental; PMID:17144652)
- Bos taurus (Bovine): ENOSF1, Mitochondrial enolase superfamily member 1 (Q2KIA9; by similarity)
- Pongo abelii (Sumatran orangutan) (Pongo pygmaeus abelii): ENOSF1, Mitochondrial enolase superfamily member 1 (Q5RAT4; by similarity)
- Xenopus laevis (African clawed frog): enosf1, Mitochondrial enolase superfamily member 1 (Q6INX4; by similarity)

Literature: PMID:5050937, PMID:24697329, PMID:17144652
